N-(2-methyl-3-hydroxyphenyl)-5,8,11,14-eicosatetraenamide
Mus musculus, Comparative Toxicogenomics Database, MeSH C462953

Effects on cell and tissue processes:
- N-(2-methyl-3-hydroxyphenyl)-5,8,11,14-eicosatetraenamide promotes the reaction [Resveratrol inhibits the reaction [Carrageenan results in increased behavioral response to chemical pain]], in Animal Structures, Foot (PMID 30763598)
- N-(2-methyl-3-hydroxyphenyl)-5,8,11,14-eicosatetraenamide promotes the reaction [Ketamine results in decreased response to heat], in Tail (PMID 30716423)
